Chorismate biosynthesis in Aliivibrio fischeri (strain MJ11) (Vibrio fischeri)

Class: Metabolic intermediate biosynthesis

Sub-pathway: chorismate from D-erythrose 4-phosphate and phosphoenolpyruvate
Step 2 of 7: 3-dehydroquinate synthase, gene aroB (VFMJ11_2403), UniProt B5FBN1, EC 4.2.3.4
  7-phospho-2-dehydro-3-deoxy-D-arabino-heptonate = 3-dehydroquinate + phosphate [RHEA:21968]
  Cofactors: Co(2+), Zn(2+), NAD(+)
  Location: Cytoplasm
  Function: Catalyzes the conversion of 3-deoxy-D-arabino-heptulosonate 7-phosphate (DAHP) to dehydroquinate (DHQ).
  Evidence for the pathway: by sequence model
Step 3 of 7: 3-dehydroquinate dehydratase, gene aroQ (VFMJ11_2504), UniProt B5FC62, EC 4.2.1.10
  3-dehydroquinate = 3-dehydroshikimate + H2O [RHEA:21096]
  Evidence for the pathway: by sequence model
Step 4 of 7: Shikimate dehydrogenase (NADP(+)), gene aroE (VFMJ11_2666), UniProt B5FCV8, EC 1.1.1.25
  shikimate + NADP(+) = 3-dehydroshikimate + NADPH + H(+) [RHEA:17737]
  Evidence for the pathway: by sequence model
Step 5 of 7: Shikimate kinase, gene aroK (VFMJ11_2404), UniProt B5FBN2, EC 2.7.1.71
  shikimate + ATP = 3-phosphoshikimate + ADP + H(+) [RHEA:13121]
  Cofactors: Mg(2+)
  Location: Cytoplasm
  Evidence for the pathway: by sequence model
Step 6 of 7: 3-phosphoshikimate 1-carboxyvinyltransferase, gene aroA (VFMJ11_1888), UniProt B5FG60, EC 2.5.1.19
  3-phosphoshikimate + phosphoenolpyruvate => 5-O-(1-carboxyvinyl)-3-phosphoshikimate + phosphate [RHEA:21256]
  Location: Cytoplasm
  Function: Catalyzes the transfer of the enolpyruvyl moiety of phosphoenolpyruvate (PEP) to the 5-hydroxyl of shikimate-3-phosphate (S3P) to produce enolpyruvyl shikimate-3-phosphate and inorganic phosphate.
  Evidence for the pathway: by sequence model
Step 7 of 7: Chorismate synthase, gene aroC (VFMJ11_1937), UniProt B5FGA8, EC 4.2.3.5
  5-O-(1-carboxyvinyl)-3-phosphoshikimate = chorismate + phosphate [RHEA:21020]
  Cofactors: FMNH2
  Function: Catalyzes the anti-1,4-elimination of the C-3 phosphate and the C-6 proR hydrogen from 5-enolpyruvylshikimate-3-phosphate (EPSP) to yield chorismate, which is the branch point compound that serves as the starting substrate for the three terminal pathways of aromatic amino acid biosynthesis. This reaction introduces a second double bond into the aromatic ring system.
  Evidence for the pathway: by sequence model
